Pathway figure: The sphingolipid salvage pathway in ceramide metabolism and signaling
Paper: The sphingolipid salvage pathway in ceramide metabolism and signaling. Kazuyuki Kitatani, et al. Cell Signal. ;20(6):1010-1018. PMC2422835, F2
Possible Homo sapiens genes, matched automatically to the figure's text: MAPK11, MAPK14, MAPK13, TNF, PRKCA, CACNA1E, MAPK12

Caption: PKC, protein kinase C; CAPP, ceramide-activated protein phosphatase
